Phenylalanine
Danio rerio, Comparative Toxicogenomics Database, MeSH D010649

Effects on cell and tissue processes:
- [4-bromo-2-(4-chlorophenyl)-5-(trifluoromethyl)-1H-pyrrole-3-carbonitrile affects amino acid biosynthetic process] which results in decreased abundance of Phenylalanine, in Embryo, Nonmammalian (PMID 33027873)
- [azo rubin S affects amino acid metabolic process] which results in decreased abundance of Phenylalanine, in Embryo, Nonmammalian (PMID 35146542)
- [bisphenol A affects amino acid metabolic process] which affects the abundance of Phenylalanine, in Tissues (PMID 36152365)
- [bisphenol B affects amino acid metabolic process] which affects the abundance of Phenylalanine, in Tissues (PMID 36152365)
- [bisphenol S affects amino acid metabolic process] which affects the abundance of Phenylalanine, in Tissues (PMID 36152365)
- [Tetracycline affects L-phenylalanine metabolic process] which results in increased abundance of Phenylalanine, in Liver (PMID 32283355)
- [prothioconazole affects regulation of cellular amino acid metabolic process] which results in increased abundance of Phenylalanine, in Embryo, Nonmammalian (PMID 31574395)
